# Wwp1 (WW domain containing E3 ubiquitin protein ligase 1)

Organism: Mus musculus
Source: TRRUST v2
Content: regulatory links found by sentence-based text mining and checked by hand

Activated targets (1):
- Trp53 (transformation related protein 53): PMID 16924229
